SHBG, sex hormone-binding globulin (Homo sapiens)

Lipid-related gene in the LIPID MAPS Proteome Database (LMP001896). Gene ID 6462. UniProt P04278.

Synonyms: ABP; SBP; TEBG
Map Location: 17p13.1
Summary: This gene encodes a steroid binding protein that was first described as a plasma protein secreted by the liver but is now thought to participate in the regulation of steroid responses. The encoded protein transports androgens and estrogens in the blood, binding each steroid molecule as a dimer formed from identical or nearly identical monomers. Polymorphisms in this gene have been associated with polycystic ovary syndrome and type 2 diabetes mellitus. Alternative splicing results in multiple transcript variants. [provided by RefSeq, Jan 2014]
GO process: primary spermatocyte growth (IEA)
Domains: Concanavalin A-like lectin/glucanase domain; Laminin G domain